Pathway figure: Role of RNF11 in the NFKB signaling pathway
Paper: RNF11 at the Crossroads of Protein Ubiquitination. Anna Mattioni, et al. Biomolecules. 2020 Nov;10(11):1538. PMC7697665, F4
Automatic matches of the figure's words to Homo sapiens gene names (unchecked): FADD, TRADD, TRAF3, TRIM25, RNF11, IRF3, TBK1, TAB3, TAB2, TAX1BP1, TRAF6, TRAF2, IRAK2, IRAK1, IRAK4, MYD88

Caption: Role of RNF11 in the NF-κB signaling pathway. The activation of the NF-κB signaling leads to the degradation of the inhibitory IκB proteins (IκB, inhibitor of NF-κB), that mask the nuclear localization signals required for the nuclear import of NF-kB. The downstream recruitment of most of the signaling proteins is mediated by poly-ubiquitination of several components of the signal transduction machinery. E3-ligases, such as TRAF2/3/5/6 ubiquitinate the receptor interacting protein 1 (RIP1) by K11 and K63-linked ubiquitin chains. These chains serve as a scaffold for the recruitment of the linear ubiquitin chain assembly complex (LUBAC) that mediates NEMO M1-linear ubiquitination. In turn, it allows for the recruitment of TGF-β Activated Kinase 1 Binding Protein 2/3 (TAB2/3) and TAK1 that activate the IKK complex (IKK1/IKK2/NEMO). This complex triggers the ubiquitin-dependent degradation of IκB and the release of the NF-κB transcription factor. The deubiquitinating enzymes counteract the activity of the E3-ligases and play an essential function in restricting NF-kB signaling by targeting critical pathway components. In particular, the A20 ubiquitin-editing complex, comprising A20, TAX1BP1, ABIN-1, ITCH, and RNF11, catalyzes the removal of K63-linked ubiquitin chains from proteins of the signal transduction machinery, and the subsequent addition of K48-linked ubiquitin chains, promoting degradation by proteasome and termination of NF-κB signaling.
